EPB41L2: pathway-derived functional interactions
Reactome functional interaction network. Organism: Homo sapiens.

EPB41L2 is acted on by [expression control] RAD21.
EPB41L2 is functionally linked, without direction, to [same complex, shared input] CASK, NLGN1, NLGN2, NLGN3, NLGN4X, NLGN4Y, NRXN1, NRXN2, NRXN3.